Candidate Homo sapiens genes, from OCR of the figure and alias matching: TGFBR1, TGFBR2, BAX, BAD

Caption: Apoptosis inhibition in cancer. Schematic representation compiling some of the described mechanisms of apoptosis inhibition in cancer cells. Certain cancer cells have been observed to activate the PI3K-Akt pathway as survival mechanisms. In healthy cells and early-stage cancer cells, Transforming growth factor β (TGF-β) can induce cell-cycle arrest and apoptosis. However, there is evidence proving that in late-stage cancer cells, TGF-β can promote tumorigenesis, metastasis, and chemoresistance. Another described mechanism for cancer cell survival is the activation of the Ciclooxygenase 2 (COX-2) pathway, which activated Akt and inhibits the overall antitumor effect of TGF-β in healthy cells or early-stage cancer cells.
Paper: Apoptosis: Activation and Inhibition in Health and Disease. Sandra Georgina Solano-Gálvez, et al. Med Sci (Basel). 2018 Sep;6(3):54. PMC6163961, F4
Pathway figure: Apoptosis inhibition in cancer
